Reaction: hexadecanoyl-CoA = R group 1 Coenzyme A homo sapiens
Not balanced or not checked.
Compounds:
- hexadecanoyl-CoA (MNXM1106160; chebi:57379), C37H62N7O17P3S, charge -4, SMILES CCCCCCCCCCCCCCCC(=O)SCCNC(=O)CCNC(=O)[C@H](O)C(C)(C)COP(=O)([O-])OP(=O)([O-])OC[C@H]1O[C@@H](N2C=NC3=C2N=CN=C3N)[C@H](O)[C@@H]1OP(=O)([O-])[O-]
- R group 1 Coenzyme A homo sapiens (MNXM5286; biggM:R1coa_hs), C22H31N7O17P3S*, charge -4, SMILES [*]C(=O)SCCNC(=O)CCNC(=O)[C@H](O)C(C)(C)COP(=O)([O-])OP(=O)([O-])OC[C@H]1O[C@@H](N2C=NC3=C2N=CN=C3N)[C@H](O)[C@@H]1OP(=O)([O-])[O-]

The same reaction in each source database:
- BiGG: R group 1 Coenzyme A homo sapiens = Palmitoyl-CoA (n-C16:0CoA)

Names: R group artificial flux

Source identifiers: BiGG ARTFR11
MetaNetX MNXR95969
